Pathway figure: ASIC3-M-CSF-M2 macrophage-positive feedback loop in skin fibrosis pathogenesis
Paper: The ASIC3-M-CSF-M2 macrophage-positive feedback loop modulates fibroblast-to-myofibroblast differentiation in skin fibrosis pathogenesis. Jun-Jie Wu, et al. Cell Death Dis. 2022 Jun;13(6):527. PMC9167818, F9
Candidate Homo sapiens genes, from OCR of the figure and alias matching: COL6A1, COL6A2, COL6A3, COL6A5, COL6A6, COL7A1, COL8A1, COL8A2, COL9A1, COL9A2, COL9A3, COL10A1, COL11A1, COL11A2, COL12A1, COL13A1, COL14A1, COL15A1, COL16A1, COL17A1, COL18A1, COL19A1, COL20A1, COL21A1, COL22A1, COL23A1, COL24A1, COL25A1, COL26A1, COL27A1, COL28A1, COL1A1, COL1A2, COL4A1, COL4A2, COL4A3, COL4A4, COL4A5, COL4A6, COL5A1, COL5A2, COL5A3, ASIC3, CSF1, PIK3CA, PIK3CB, PIK3CD, PIK3CG, PIK3R3, PIK3R4, PIK3R5, PIK3R6, PIK3R1, PIK3R2, AKT1, AKT2, AKT3

Caption: Local injury leads to the formation of an acidic microenvironment, which activates fibroblast ASIC3 receptors and promotes the increase of M-CSF secretion through the PI3K/AKT signaling pathway, leading to the polarization of M2 macrophages and increasing the secretion of TGF-β1, which mediates fibroblasts to myofibroblast differentiation.
